Chitinase-3-like protein 1 (gene CHI3L1, UniProt P36222, HMDBP11635); also called 39 kDa synovial protein, Cartilage glycoprotein 39, YKL-40, CGP-39, GP-39, hCGP-39

Organism: Homo sapiens
Specific function: Carbohydrate-binding lectin with a preference for chitin. May play a role in defense against pathogens, or in tissue remodeling. May play an important role in the capacity of cells to respond to and cope with changes in their environment.

Reactions:
reaction R01206 (experimental data)
Chitin + Water = N-Acetyl-D-glucosaminide + Chitin (experimental data; R02334)

Associated metabolites:
Water; N-Acetyl-D-glucosamine

Pathways:
Amino sugar and nucleotide sugar metabolism (map00520)

Gene Ontology:
Biological process: cellular response to tumor necrosis factor; positive regulation of peptidyl-threonine phosphorylation; positive regulation of ERK1 and ERK2 cascade; positive regulation of angiogenesis; interleukin-8 secretion; chitin catabolic process; cellular response to interleukin-1; activation of NF-kappaB-inducing kinase activity; response to interleukin-1; cartilage development; response to mechanical stimulus; response to interleukin-6; carbohydrate metabolic process; inflammatory response; positive regulation of protein kinase B signaling cascade; lung development
Cellular component: proteinaceous extracellular matrix; extracellular space; endoplasmic reticulum
Molecular function: cation binding; chitin binding; extracellular matrix structural constituent; hydrolase activity, hydrolyzing O-glycosyl compounds